MNXR123876: sarcosine dehydrogenase

Reaction: formaldehyde (MNXM1364673) + a reduced electron-transfer flavoprotein (MNXM2229) + glycine (MNXM29) = sarcosine (MNXM300) + an oxidized electron-transfer flavoprotein (MNXM53428) + H2O (WATER)
Not balanced or not checked.
Compounds:
- formaldehyde (MNXM1364673; chebi:16842), CH2O, charge 0, SMILES [H]C([H])=O
- a reduced electron-transfer flavoprotein (MNXM2229; metacycM:ETF-Reduced), C13H13N4O2*, charge 0, SMILES [*]CN1C2=C(C=C(C)C(C)=C2)NC2=C1NC(=O)NC2=O
- glycine (MNXM29; chebi:57305), C2H5NO2, charge 0, SMILES [NH3+]CC(=O)[O-]
- sarcosine (MNXM300; chebi:57433), C3H7NO2, charge 0, SMILES C[NH2+]CC(=O)[O-]
- an oxidized electron-transfer flavoprotein (MNXM53428; metacycM:ETF-Oxidized), C13H10N4O2*, charge -1, SMILES [*]CN1C2=CC(C)=C(C)C=C2N=C2C(=O)[N-]C(=O)N=C21
- H2O (WATER; mnx:WATER), H2O, charge 0, SMILES [H]O[H]
EC numbers: 1.5.8.3 (sarcosine dehydrogenase)

The same reaction in each source database:
- MetaCyc SARCOSINE-DEHYDROGENASE-RXN: sarcosine + H2O + an oxidized electron-transfer flavoprotein + H+ => glycine + formaldehyde + a reduced electron-transfer flavoprotein
- ModelSEED rxn27099 (sarcosine dehydrogenase; SARCOSINE-DEHYDROGENASE-RXN.c; monomethylglycine dehydrogenase; sarcosine N-demethylase; sarcosine:(acceptor) oxidoreductase (demethylating); sarcosine:acceptor oxidoreductase (demethylating)): H2O + H+ + Sarcosine + ETF-Oxidized = Glycine + Formaldehyde + ETF-Reduced
- ModelSEED rxn27100 (sarcosine dehydrogenase; SARCOSINE-DEHYDROGENASE-RXN.m; monomethylglycine dehydrogenase; sarcosine N-demethylase; sarcosine:(acceptor) oxidoreductase (demethylating); sarcosine:acceptor oxidoreductase (demethylating)): H2O + H+ + Sarcosine + ETF-Oxidized = Glycine + Formaldehyde + ETF-Reduced
